PCK2: pathway-derived functional interactions
Reactome functional interaction network. Organism: Homo sapiens.

PCK2 is acted on by [expression control] ATF3, CEBPA, CEBPB, HSF1, JUND, NFIC, NR3C1, PPARGC1A, RELA, SP1.